Phosphoenolpyruvate
Homo sapiens, Comparative Toxicogenomics Database, MeSH D010728

Phosphoenolpyruvate results in increased secretion of protein modified form:
- APP (PMID 22906069)

Interactions in context:
- Phosphoenolpyruvate inhibits the reaction [Rotenone results in decreased secretion of APP protein modified form] (PMID 22906069)
- 3-hydroxyflavone inhibits the reaction [PKM protein results in increased metabolism of Phosphoenolpyruvate] (PMID 25388478)
- 5-hydroxyflavone inhibits the reaction [PKM protein results in increased metabolism of Phosphoenolpyruvate] (PMID 25388478)
- 6-hydroxyflavone inhibits the reaction [PKM protein results in increased metabolism of Phosphoenolpyruvate] (PMID 25388478)
- 7-hydroxyflavone inhibits the reaction [PKM protein results in increased metabolism of Phosphoenolpyruvate] (PMID 25388478)
- Apigenin inhibits the reaction [PKM protein results in increased metabolism of Phosphoenolpyruvate] (PMID 25388478)
- flavone inhibits the reaction [PKM protein results in increased metabolism of Phosphoenolpyruvate] (PMID 25388478)
- PKM protein results in increased metabolism of Phosphoenolpyruvate (PMID 25388478)
- wogonin inhibits the reaction [PKM protein results in increased metabolism of Phosphoenolpyruvate] (PMID 25388478)

Effects on cell and tissue processes:
- [bisphenol AF affects carboxylic acid metabolic process] which results in increased abundance of Phosphoenolpyruvate, in Hep G2 Cells (PMID 37094511)
- [[Cadmium Chloride results in increased abundance of Cadmium] which affects carboxylic acid metabolic process] which results in increased abundance of Phosphoenolpyruvate, in THP-1 Cells, Macrophages (PMID 32917723)
- Phosphoenolpyruvate inhibits the reaction [Acetyl Coenzyme A results in increased cell death], in Neurons, Cell Line, Tumor (PMID 22906069)
- Phosphoenolpyruvate inhibits the reaction [Hydrogen Peroxide results in increased cell death], in Neurons, Cell Line, Tumor (PMID 22906069)
- Phosphoenolpyruvate inhibits the reaction [Rotenone results in increased cell death], in Neurons, Cell Line, Tumor (PMID 22906069)
- [Acetaminophen affects glucose metabolic process] which results in decreased abundance of Phosphoenolpyruvate, in Hep G2 Cells (PMID 30552463)
- [[Melatonin co-treated with ortho-topolin riboside] affects organic acid metabolic process] which results in decreased abundance of Phosphoenolpyruvate, in Lung, Cell Line, Tumor (PMID 38325522)
- [ortho-topolin riboside affects organic acid metabolic process] which results in decreased abundance of Phosphoenolpyruvate, in Lung, Cell Line, Tumor (PMID 38325522)
- [ochratoxin A affects regulation of cellular metabolic process] which affects the abundance of Phosphoenolpyruvate, in Kidney Tubules, Proximal, Cell Line (PMID 30559759)
- [Zoledronic Acid affects regulation of cellular metabolic process] which results in decreased abundance of Phosphoenolpyruvate, in Kidney Tubules, Proximal, Epithelial Cells, Cell Line (PMID 28871336)
